# T cell activation
Organism: Homo sapiens
SIGNOR pathway: SIGNOR-TCA

(From Wikipedia) T cells utilise the Src family kinases in transmembrane signalling largely to phosphorylate tyrosines that are part of immunoreceptor tyrosine-based activation motifs (ITAM) in intracellular parts of CD3 and ζ chains. Early signaling steps implicate the kinases lck an Fyn and Zap70 and the phosphatase CD45 after TCR triggering: When a T-cell receptor is activated by contact with a peptide:MHC complex, CD45 dephosphorylates inhibitory tyrosine of membrane-localized Src family kinases Fyn and Lck, previously recruited and activated by CD4 or CD8 coreceptors. Activated Fyn and Lck phosphorylates ITAMs on the CD3 and ζ chains. This allows cytoplasmic kinases of the Syk family (ZAP-70) to bind to the ITAM and activated ZAP-70 phosphorylates tyrosines on the adaptor protein LAT, which then attracts PLC-γ.

Causal relations, from stimulus to outcome:
1. Class I MHC:Antigen (complex: peptide antigen, Class I MHC) [extracellular] up-regulates the activity of TCR (complex) [receptor] by binding.
  Evidence (PMID 31001252; Homo sapiens): The interaction of T-cell receptors (TCRs) with self- and non-self-peptides in the major histocompatibility complex (MHC) stimulates crucial signaling events, which in turn can activate T lymphocytes.
2. Class I MHC:Antigen (complex) [extracellular] up-regulates the activity of CD8A by binding.
  Evidence (PMID 21954283; Homo sapiens): Molecular recognition of pMHCI complexes is mediated primarily by clonally distributed TCRs expressed on the surface of CTLs. The coreceptor CD8 contributes to this antigen-recognition process by binding to a largely invariant region of the MHCI molecule and by promoting intracellular signaling, the effects of which serve to enhance TCR stimuli triggered by cognate ligands.
3. Class II MHC:Antigen (complex: peptide antigen, epitope, Class II MHC) [extracellular] up-regulates the activity of CD4 by binding.
  Evidence (PMID 31001252; Homo sapiens): Extracellular domain of CD4, which is responsible for the recognition of its ligands, is composed of four globular Ig-like domains (D1-D4). The N-terminal D1 domain binds to a segment of the non-polymorphic β2 domain of MHC class II. CD4 is required for the recognition of most antigens in vivo. The presence of the CD4 coreceptor enhances T cell sensitivity to antigens
4. Class II MHC:Antigen (complex) [extracellular] up-regulates the activity of TCR (complex) [receptor] by binding.
  Evidence (PMID 31001252; Homo sapiens): The interaction of T-cell receptors (TCRs) with self- and non-self-peptides in the major histocompatibility complex (MHC) stimulates crucial signaling events, which in turn can activate T lymphocytes.
5. PTPRC (Receptor-type tyrosine-protein phosphatase C) [receptor] down-regulates the activity of LCK by dephosphorylation at Tyr394 (RLIEDNEyTAREGAK).
  Evidence (PMID 11259588; Homo sapiens): Importantly, and in disagreement with the model that CD45 only activates Lck in vivo, the kinase activity of Lck from cells lacking CD45 was substantially increased. These results support a model in which CD45 dephosphorylates both Tyr505 and Tyr394, the net effect in normal thymocytes being a decrease in enzymatic activity
6. PTPRC [receptor] up-regulates the activity of FYN by dephosphorylation at Tyr531 (FTATEPQyQPGENL).
  Evidence (PMID 11909961; Homo sapiens, T-lymphocyte): On the membrane SKAP55, via its phosphorylated Tyr-271, further binds the SH2 domain of Fyn to replace the low-affinity bound inhibitory site of the kinase. Consequently, CD45 may have transiently disassociated with the Tyr-232 residue of SKAP55 through dephosphorylation and simultaneously interacted with the released the phosphorylated inhibitory tyrosine residue of Fyn for dephosphorylation, resulting in activation of the Src family kinase Fyn and initiation of TCR-engaged signal transduction.
7. PTPRC [receptor] up-regulates the activity of LCK by dephosphorylation at Tyr505 (FTATEGQyQPQP).
  Evidence (PMID 17719247; Mus musculus, T-lymphocyte): CD45 differentially regulates the negatively acting pTyr-505 and positively acting pTyr-394 p56(lck) tyrosine kinase phosphorylation sites. We propose that high wild-type CD45 expression is necessary to dephosphorylate p56(lck) pTyr-394, suppressing CD4 T+ cell lineage commitment and hyperactivity.
  Evidence (PMID 11259588; Homo sapiens): Importantly, and in disagreement with the model that CD45 only activates Lck in vivo, the kinase activity of Lck from cells lacking CD45 was substantially increased. These results support a model in which CD45 dephosphorylates both Tyr505 and Tyr394, the net effect in normal thymocytes being a decrease in enzymatic activity
8. CSK (Tyrosine-protein kinase CSK) down-regulates LCK by phosphorylation at Tyr505 (FTATEGQyQPQP).
  Evidence (PMID 1639064; Homo sapiens, T-lymphocyte): P50csk tyrosine kinase phosphorylates p56lck at tyr-505 and down regulates its catalytic activity.
9. LCK (Tyrosine-protein kinase Lck) up-regulates the activity of TCR (complex) [receptor] by phosphorylation.
  Evidence (PMID 2470098; Mus musculus): Last, we demonstrate directly that members of the CD3 complex, including the gamma, delta, and epsilon chains, as well as a putative zeta subunit, can be phosphorylated at tyrosine residues by the CD4/CD8.p56lck complex.
10. LCK acts, with unknown effect, on LCP2 by phosphorylation at Tyr423 (NSLNEEWyVSYITRP), Tyr426 (NEEWYVSyITRPEAE).
  Evidence (PMID 8702662; in vitro): Ability of p56lck to phosphorylate Tyr-423/426 within SLP-76 in vitro
11. LCK up-regulates the activity of ZAP70 by phosphorylation at Tyr493 (LGADDSYyTARSAGK), Tyr474 (VLLVNRHyAKISDFG), Tyr492 (ALGADDSyYTARSAG), Tyr319 (TSVYESPySDPEELK).
  Evidence (PMID 8756661; in vitro): these data suggest that phosphorylation of ZAP-70 is initiated by a heterologous trans-phosphorylation of ZAP-70 by Lck on Tyr- 493.
  Evidence (PMID 7961936; Homo sapiens, JURKAT cell): We show that ZAP-70 has a primary autophosphorylation site at Tyr-292, with a secondary site at Tyr-126. We also show additional phosphorylation at Tyr-69, Tyr-178, Tyr-492, and Tyr-493 upon the addition of the protein tyrosine kinase, p56lck.
  Evidence (PMID 9685404; Homo sapiens, JURKAT cell): We show that ZAP-70 has a primary autophosphorylation site at Tyr-292, with a secondary site at Tyr-126. We also show additional phosphorylation at Tyr-69, Tyr-178, Tyr-492, and Tyr-493 upon the addition of the protein tyrosine kinase, p56lck
  Evidence (PMID 7642520; Homo sapiens, T-lymphocyte): When expressed in COS cells, Y493F-mutated ZAP-70 demonstrated normal basal kinase activity, but, unlike wild type ZAP-70, could not be activated by tyrosine phosphorylation induced by incubation with pervanadate or by co-expression of constitutively activated Lck
  Evidence (PMID 10037717; Mus musculus, T-lymphocyte): the protein tyrosine kinase (PTK) ZAP-70 is rapidly phosphorylated on several tyrosine residues, presumably by two mechanisms: an autophosphorylation and a trans-phosphorylation by the Src-family PTK Lck. we demonstrate that phosphorylation of Tyr319 is required for the positive regulation of ZAP-70 function
12. LCK acts, with unknown effect, on ZAP70 by phosphorylation at Tyr69 (ERQLNGTyAIAGGKA), Tyr178 (EEAERKLySGAQTDG).
  Evidence (PMID 7961936; Homo sapiens, JURKAT cell): We show that ZAP-70 has a primary autophosphorylation site at Tyr-292, with a secondary site at Tyr-126. We also show additional phosphorylation at Tyr-69, Tyr-178, Tyr-492, and Tyr-493 upon the addition of the protein tyrosine kinase, p56lck.
13. LCK up-regulates the activity of ZAP70 by binding; target modified by phosphorylation:Tyr319.
  Evidence (PMID 10318843; Homo sapiens): Phosphopeptide encompassing the motif harboring tyr319, ysdp, interacted with lcksh2;tyr319-mediated binding of the sh2 domain of lck is crucial for zap-70 activation and consequently for the propagation of the signaling cascade leading to t-cell activation
  Evidence (PMID 8798643; Homo sapiens): Phosphopeptide encompassing the motif harboring tyr319, ysdp, interacted with lcksh2;tyr319-mediated binding of the sh2 domain of lck is crucial for zap-70 activation and consequently for the propagation of the signaling cascade leading to t-cell activation
14. LCK up-regulates LAT [receptor] by phosphorylation at Tyr200 (SMESIDDyVNVPESG), Tyr220 (SLDGSREyVNVSQEL).
  Evidence (PMID 16938345; Homo sapiens, T-lymphocyte): Evidence of lat as a dual substrate for lck and syk in t lymphocytes.Lat is a linker protein essential for activation of t lymphocytes. Its rapid tyrosine-phosphorylation upon t cell receptor (tcr) stimulation recruits downstream signaling molecules for membrane targeting and activation.
15. LCK destabilizes NFKBIA by phosphorylation at Tyr42 (DSMKDEEyEQMVKEL).
  Evidence (PMID 14534291): Loss of tyrosine kinase p56lck in Jurkat cells abolished NFkappaB activation and partially suppressed and delayed phosphorylation of Tyr-42 of IkappaB upon pervanadate treatment.  Transfection of these cells with wild type Lck but not with mutant Lck F394 followed by H/R induces the tyrosine phosphorylation of inhibitor of nuclear factor kappaB (IkappaBalpha) and transcriptional activation of NFkappaB, and these are inhibited by Lck inhibitors
16. LCK up-regulates the activity of CD3 (complex) by phosphorylation.
  Evidence (PMID 8626561; Homo sapiens): The binding of Lck to the tyrosine-phosphorylated zeta chain of the TcR would serve to strengthen the interaction of the associated CD4 and the TcR complex, leading to increased avidity for the antigen-major histocompatibility protein complex
17. LCK up-regulates CD28 [receptor] by phosphorylation at Tyr191 (SRLLHSDyMNMTPRR).
  Evidence (PMID 22936936; Homo sapiens): We demonstrate that emt can phosphorylate all four tyrosines of the cd28 tail, in contrast to lck, which phosphorylates only tyrosine 173. Together with evidence that in vivo, tyrosines other than tyrosine 173 become phosphorylated following cd28 stimulation, this finding suggests that, like lck, one function of emt during cd28 signaling is phosphorylation of the receptor
  Evidence (PMID 8992971; Homo sapiens, T-lymphocyte, leukemia cell): We demonstrate that emt can phosphorylate all four tyrosines of the cd28 tail, in contrast to lck, which phosphorylates only tyrosine 173. Together with evidence that in vivo, tyrosines other than tyrosine 173 become phosphorylated following cd28 stimulation, this finding suggests that, like lck, one function of emt during cd28 signaling is phosphorylation of the receptor
18. FYN (Tyrosine-protein kinase Fyn) down-regulates LCP2 by phosphorylation.
  Evidence (PMID 9047237; Homo sapiens): P59fyn_phosphorylated slp-76 at intermediate levels but, significantly, this phosphorylation failed to induce vav?SLP-76 complex formation
19. FYN up-regulates LAT [receptor] by phosphorylation at Tyr220 (SLDGSREyVNVSQEL), Tyr200 (SMESIDDyVNVPESG).
  Evidence (PMID 16938345; Homo sapiens): Both lck and syk, phosphorylate the itam-like motifs on lat at y171y191, which is essential for induction of the interaction of lat with downstream signaling molecules such as grb2, plc-gamma1 and c-cbl, and for activation of mapk-erk.
20. LAT (Linker for activation of T-cells family member 1) [receptor] up-regulates the activity of PLCG1 by binding; regulator modified by phosphorylation:Tyr161;Tyr200.
  Evidence (PMID 11368773; Homo sapiens): By substituting these tyrosine residues in LAT with phenylalanine and by utilizing phosphorylated peptides derived from these sites, we mapped the tyrosine residues in LAT required for the direct interaction and activation of Vav, p85/p110alpha and phospholipase Cgamma1 (PLCgamma1). Our results indicate that Tyr(226) and Tyr(191) are required for Vav binding, whereas Tyr(171) and Tyr(132) are necessary for association and activation of phosphoinositide 3-kinase activity and PLCgamma1 respectively.
21. LAT [receptor] up-regulates the activity of PI3K (complex) by binding.
  Evidence (PMID 11368773; Homo sapiens): By substituting these tyrosine residues in LAT with phenylalanine and by utilizing phosphorylated peptides derived from these sites, we mapped the tyrosine residues in LAT required for the direct interaction and activation of Vav, p85/p110alpha and phospholipase Cgamma1 (PLCgamma1). Our results indicate that Tyr(226) and Tyr(191) are required for Vav binding, whereas Tyr(171) and Tyr(132) are necessary for association and activation of phosphoinositide 3-kinase activity and PLCgamma1 respectively.
22. LAT [receptor] up-regulates GRB2 by binding.
  Evidence (PMID 10811803; Homo sapiens, JURKAT cell): Our results showed that three distal tyrosines, Tyr(171), Tyr(191), and Tyr(226), are responsible for Grb2-binding;
  Evidence (PMID 23150273; Homo sapiens): Phosphorylated tyrosines 171, 191, and 226 [in LAT] bind to the SH2 domains of the Grb2 family of adaptor proteins and must be present for optimal signalling
23. CD28 (T-cell-specific surface glycoprotein CD28) [receptor] up-regulates GRB2 by binding.
  Evidence (PMID 24098653; Homo sapiens): Binding of the py site in cd28 (py-m-n-m) by pi3k and grb2 through their sh2 domains is a key step that triggers the cd28 signal transduction for t cell activation and differentiation
  Evidence (PMID 7737275; Homo sapiens): In this study, we demonstrate that the co-stimulatory antigen cd28 binds to grb-2 by means of a cytoplasmic pymnm motif, which is the same motif bound by pi 3-kinase.
24. NFKBIA (NF-kappa-B inhibitor alpha) down-regulates the activity of NfKb-p65/p50 (complex) [nuclear factor] by binding.
  Evidence (PMID 1340770; Homo sapiens): Nf-kappa b is an inducible transcription factor comprised of a 50-kd (p50) and a 65-kd (p65) subunit. Induction of nf-kappa b activity, which is a critical event in many signal transduction pathways, involves release from a cytoplasmic inhibitory protein, i kappa b, followed by translocation of the active transcription factor complex into the nucleus. we demonstrate by in vitro and in vivo methods that the recently cloned i kappa b/mad-3 interacts with both the p50 and p65 subunits of nf-kappa b
  Evidence (PMID 9914500; Homo sapiens): In nonstimulated cells, nf-kappab is present in the cytosol where it is complexed to its inhibitor ikappab however, we found that only one of the activities, namely the ikk1/2 complex, exists as a pre-assembled kinase-substrate complex in which the ikks are directly or indirectly associated with several nf-kappab-related and ikappab-related proteins: rela, relb, crel, p100, p105, ikappa balpha, ikappa bbeta and ikappa bepsilon.
25. ZAP70 (Tyrosine-protein kinase ZAP-70) up-regulates LCP2 by phosphorylation at Tyr423 (NSLNEEWyVSYITRP), Tyr426 (NEEWYVSyITRPEAE), Tyr128 (DGEDDGDyESPNEEE), Tyr145 (PVEDDADyEPPPSND), Tyr113 (SSFEEDDyESPNDDQ).
  Evidence (PMID 8702662; Homo sapiens, T-lymphocyte): A fourth peptide derived from slp-76 encompassing tyr residues 423 and 426 was also phosphorylated by zap-70 but with a 10-15-fold lesser efficiency compared to tyr-113, _128, and _145. Phosphorylation of slp-76 by the zap-70 protein-tyrosine kinase is required for t-cell receptor function
  Evidence (PMID 9047237; Homo sapiens, T-lymphocyte): Zap-70 phosphorylates slp-76 at specific sites that allow vav sh2 domain bindingwe also show by in vitro and in vivo analysis that two slp-76 pyesp motifs (y113 and y128) mediate binding, the first being more efficient.
26. ZAP70 up-regulates the activity of LAT [receptor] by phosphorylation at Tyr255 (EEEGAPDyENLQELN), Tyr161 (DDYHNPGyLVVLPDS), Tyr220 (SLDGSREyVNVSQEL), Tyr200 (SMESIDDyVNVPESG), Tyr156 (ADEDEDDyHNPGYLV).
  Evidence (PMID 11368773; Homo sapiens): In the present study we reconstituted the LAT signalling pathway by demonstrating that a direct tyrosine phosphorylation of LAT with activated protein-tyrosine kinase Zap70 is necessary and sufficient for the association and activation of signalling proteins. Zap-70 efficiently phosphorylates LAT on tyrosine residues at positions 226, 191, 171, 132 and 127.
27. ZAP70 up-regulates the activity of LCP2 by phosphorylation at Tyr128 (DGEDDGDyESPNEEE), Tyr113 (SSFEEDDyESPNDDQ), Tyr145 (PVEDDADyEPPPSND).
  Evidence (PMID 12817019; Homo sapiens, T-lymphocyte): Phosphorylation of slp-76 is required for prolonged erk activation in response to sdf-1_ cr signal transduction results in slp-76 tyrosine phosphorylation at the amino-terminal tyrosines 113, 128, and 145 via a mechanism requiring the zap-70 tyrosine kinase.
28. CD3 (complex: CD3D, CD3E, CD3G, CD247) up-regulates the activity of ZAP70 by binding.
  Evidence (PMID 1423621; Chlorocebus aethiops): We have recently identified a 70 kd tyrosine phosphoprotein (ZAP-70) that associates with zeta and undergoes tyrosine phosphorylation following TCR stimulation Moreover, tyrosine phosphorylation and association of ZAP-70 with zeta require the presence of src family PTKs and provide a potential mechanism by which the src family PTKs and ZAP-70 may interact to mediate TCR signal transduction.
29. CD3 (complex) up-regulates the activity of NCK1 by relocalization.
  Evidence (PMID 12110186; Homo sapiens): We present strong evidence that ligand engagement of TCR-CD3 induces a conformational change that exposes a proline-rich sequence in CD3ϵ and results in recruitment of the adaptor protein Nck.
30. NCK1 (SH2/SH3 adapter protein NCK1) up-regulates SOS1 by binding.
  Evidence (PMID 7862111; Cricetulus griseus, CHO cell): We also found that nck binds directly to the guanine nucleotide exchange factor sos. / by binding to sos, nckmay bring sos to cell membrane where the ras protein is located.
31. PLCG1 (1-phosphatidylinositol 4,5-bisphosphate phosphodiesterase gamma-1) up-regulates the quantity of 1,2-diacyl-sn-glycerol (small molecule) by chemical modification.
  Evidence (PMID 23140367; Homo sapiens): Phospholipase C (PLC) converts phosphatidylinositol 4,5-bisphosphate (PIP2) to inositol 1,4,5-trisphosphate (IP3) and diacylglycerol (DAG).
32. PLCG1 up-regulates PRKCA by phosphorylation.
  Evidence (PMID 12645577; Homo sapiens): Tnf-alfa binds to tnfr1 and activates pc-plc to induce pkcalfa and c-src activation, leading to tyrosine phosphorylation of ikkbeta at tyr188 and tyr199.
33. GRB2 (Growth factor receptor-bound protein 2) up-regulates the activity of SOS1 by relocalization.
  Evidence (PMID 8479541; Homo sapiens; GRB2 associated guanine nucleotide exchange factor Sos activates Ras through the exchange of GDP for GTP): Furthermore, our results indicate that the interaction domains of sos1 and grb2 have evolved so as to bind ligands not with maximal strength but with specificities and affinities that maintain cooperativity. Grb2 binds and activates sos, which then activates ras, and this activates p110 independently of p85.
  Evidence (PMID 23452850; Mus musculus, embryonic cell line; GRB2 associated guanine nucleotide exchange factor Sos activates Ras through the exchange of GDP for GTP): Interaction domains of sos1/grb2 are finely tuned for cooperative control of embryonic stem cell fate.
34. PI3K (complex: PIK3R1, PIK3CA) up-regulates the quantity of PIP3 (small molecule) [receptor] by chemical modification.
  Evidence (PMID 12040186; Homo sapiens): The activated PI3K converts the plasma membrane lipid phosphatidylinositol-4,5-bisphosphate [PI(4,5)P2] to phosphatidylinositol-3,4,5-trisphosphate [PI(3,4,5)P3].
  Evidence (PMID 24647478; Homo sapiens): Stimulation of tyrosine kinase receptors initiates a signaling cascade that activates pi3k. Activated pi3k uses pip2 to generate pip3, 24647478
35. NfKb-p65/p50 (complex: NFKB1, RELA) [nuclear factor] up-regulates Immune_response (phenotype) (indirect).
  Evidence (PMID 12692549; Homo sapiens): The transcription factors interferon regulatory factor 3 (IRF3) and NF-B are required for the expression of many genes involved in the innate immune response.
36. PIP3 (small molecule) [receptor] up-regulates the activity of PDPK1 by chemical activation.
  Evidence (PMID 9094314; in vitro): We tested the kinase in the presence of several inositol phospholipids and found that only low micromolar concentrations of the D enantiomers of either phosphatidylinositol 3,4,5-triphosphate (PtdIns(3,4,5)P3) or PtdIns(3,4)P2 were effective in potently activating the kinase, which has been named PtdIns(3,4,5)P3-dependent protein kinase-1 (PDK1)
37. PIP3 (small molecule) [receptor] up-regulates the activity of PDPK1 by relocalization.
  Evidence (PMID 9637919; Chlorocebus aethiops): In response to PDGF, binding of ptdlns (3,4,5)p3 and/or ptdlns(3,4)p2 to the PH domain of PDK-1 causes its translocation to the plasma membrane where it co-localises with PKB, significantly contributing to the scale of PKB activation.
  Evidence (PMID 21798082; Homo sapiens): Pip3 acts in turn as a docking site for two kinases, phosphoinositide-dependent kinase 1 (PDK1) and AKT, and the subsequent phosphorylation of AKT at serine 308 by PDK1, leading to AKT activation.
38. 1,2-diacyl-sn-glycerol (small molecule) up-regulates the activity of PRKCA by binding.
  Evidence (PMID 12629049; Homo sapiens): Activation of PKC depends on the availability of DAG,a signaling lipid that is tightly and dynamically regulated.
39. 1,2-diacyl-sn-glycerol (small molecule) up-regulates calcium(2+) (small molecule) (indirect).
  Evidence (PMID 18593525; Homo sapiens): Dag and ip3 initiate further signal transduction pathways through activation of protein kinase c (pkc) and intracellular calcium release.
40. PRKCA (Protein kinase C alpha type) acts, with unknown effect, on LCK by phosphorylation at Ser42 (TLLIRNGsEVRDPLV).
  Evidence (PMID 8506364; in vitro): In vitro kinase assays show that Ser-59 can be uniquely phosphorylated by mitogen-activated protein kinase and that Ser-42 can be phosphorylated by either protein kinase A or protein kinase C.
41. PRKCA down-regulates the activity of NFATC1 [nuclear factor] by phosphorylation at Ser294 (PHGSPRVsVTDDSWL).
  Evidence (PMID 12351631; Homo sapiens): Protein kinase A negatively modulates the nuclear accumulation of NF-ATc1.   Here we show that overexpression of PKA causes phosphorylation and cytoplasmic accumulation of NF-ATc1 in direct opposition to calcineurin by phosphorylating Ser-245, Ser-269, and Ser-294 in the conserved serine-proline repeat domain, and that mutation of these serines blocks the effect of PKA. Activation of endogenous PKA is similarly able to promote phosphorylation of these sites on NF-ATc1 in two lymphoid cell lines.
42. SOS1 (Son of sevenless homolog 1) up-regulates the activity of HRAS as a guanine nucleotide exchange factor.
  Evidence (PMID 23132018; Homo sapiens): The enhancement of H-Ras GTP levels induced by oncogenic K-Ras was abrogated when the expression of endogenous Sos was suppressed, implicating Sos as an essential intermediate in the cross talk between oncogenic K-Ras and WT H-Ras.
43. calcium(2+) (small molecule) up-regulates PRKCA by chemical activation.
  Evidence (PMID 22944199; Homo sapiens, muscle, skeletal muscle): The wnt/ca2+ signaling pathway is defined by the activation of plc (phospholipase c) through wnt/fzd resulting in an increase in intracellular ca2+ levels, which activate pkcs (protein kinase c) and camkii (calcium-calmodulin-dependent kinase ii) or cn (calcineurin), a phosphatase that activates the transcription factor nfat (nuclear factor of activated t cell).
  Evidence (PMID 9651347; Homo sapiens): Our results indicate that ca2+ ions not only anchor the protein to membrane surfaces but also induce conformational changes resulting in pkc activation.
44. calcium(2+) (small molecule) up-regulates CALM1 by chemical activation.
  Evidence (PMID 10884684; Homo sapiens): Calmodulin is the best studied and prototypical example of the e-f-hand family of ca2+-sensing proteins. In the event of a transient rise in Ca2+, the Ca2+ ion is coordinated in each Ca2+-binding loop of Ca2+–CaM by seven, primarily carboxylate, ligands. The binding of Ca2+ leads to substantial alterations in the interhelical angles within the E–F hands in each domain and dramatically changes the two domains of CaM to produce more 'open' conformations
  Evidence (PMID 10448861; Mus musculus): Treatment with igf-1 or insulin and dexamethasone mobilizes intracellular calcium, activates the ca2+/calmodulin-dependent phosphatase calcineurin, and induces the nuclear translocation of the transcription factor nf-atc1.
45. PDPK1 (3-phosphoinositide-dependent protein kinase 1) up-regulates PRKCA by phosphorylation.
  Evidence (PMID 15209375; Homo sapiens): One of the most studied events controlled by ptdins(3,4,5)p3, comprises the activation of a of agc family protein kinases, including isoforms of protein kinase b (pkb)/akt, p70 ribosomal s6 kinase (s6k), serum and glucocorticoid-induced protein kinase (sgk) and protein kinase c (pkc), which play crucial roles in regulating physiological processes relevant to metabolism, growth, proliferation and survival. Here, we review recent biochemical, genetic and structural studies on the 3-phosphoinositide-dependent protein kinase-1 (pdk1), which phosphorylates and activates the agc kinase members regulated by pi 3-kinase. We also discuss whether inhibitors of pdk1 might have chemotherapeutic potential in the treatment of cancers in which the pdk1-regulated agc kinases are constitutively activated.
46. PDPK1 up-regulates the activity of PAK1 by phosphorylation at Thr423 (PEQSKRStMVGTPYW).
  Evidence (PMID 10995762; Chlorocebus aethiops, COS-7 cell): P21-activated kinase (PAK1) is phosphorylated and activated by 3-phosphoinositide-dependent kinase-1 (PDK1). We identify threonine 423, a conserved threonine in the activation loop of kinase subdomain VIII, as the PDK1 phosphorylation site on PAK1.
47. PDPK1 up-regulates the activity of MEK1/2 (protein family) by phosphorylation.
  Evidence (PMID 15175348; Homo sapiens, HEK-293 cell): In vitro kinase assay revealed that the direct targets of pdk1 in the mapk pathway were the upstream mapk kinases mek1 and mek2. The identified pdk1 phosphorylation sites in mek1 and mek2 are ser222 and ser226, respectively, and are known to be essential for full activation
48. PDPK1 up-regulates MEK1/2 (protein family) by phosphorylation.
  Evidence (PMID 15175348; Homo sapiens): The identified pdk1 phosphorylation sites in mek1 and mek2 are ser222 and ser226, respectively, and are known to be essential for full activation.
49. PDPK1 up-regulates the activity of AKT (protein family) by phosphorylation at Thr308 (KDGATMKtFCGTPEY).
  Evidence (PMID 15743829; Homo sapiens): 3-phosphoinositide-dependent kinase 1 (PDK1) phosphorylates the activation loop of a number of protein serine/threonine kinases of the AGC kinase superfamily, including protein kinase B (PKB; also called Akt),
  Evidence (PMID 10226025; Rattus norvegicus, brain): Protein kinase B (PKB) is activated by phosphorylation of Thr308 and of Ser473. Thr308 is phosphorylated by the 3-phosphoinositide-dependent protein kinase-1 (PDK1) but the identity of the kinase that phosphorylates Ser473 (provisionally termed PDK2) is unknown.
  Evidence (PMID 9512493; Homo sapiens, muscle, skeletal muscle, myotube): The activation of PKBbeta and PKBamma by PDK11 was accompanied by the phosphorylation of the residues equivalent to Thr308 in PKBalpha, namely Thr309 (PKBbeta) and Thr305 (PKBgamma)
50. HRAS (GTPase HRas) up-regulates the activity of BRAF by binding.
  Evidence (PMID 21779497; Homo sapiens): The raf family of proteins (raf-1, a-raf, and b-raf) is serine/threonine kinases that bind to the effector region of ras-gtp, thus inducing translocation of the protein to the plasma membrane. Once there, raf proteins are activated and phosphorylated by different protein kinases.
51. HRAS up-regulates BRAF by binding.
  Evidence (PMID 18098337; Homo sapiens): BRAF kinase is a downstream target of KRAS and activates the MAPK pathway.
  Evidence (PMID 7706312; Mus musculus, NIH-3T3 cell): Association of B-Raf with immobilized Ras occurred independently of prior stimulation of cells with serum, suggesting that primarily the production of GTP-Ras by mitogen stimulation is critical for the formation of B-Raf_GTP-Ras complexes.
52. NFATC1 (Nuclear factor of activated T-cells, cytoplasmic 1) [nuclear factor] up-regulates the activity of T_cell_activation (phenotype) [extracellular] (indirect).
  Evidence (PMID 10358178): The transcription factor NF-ATc that controls gene expression in T lymphocytes and embryonic cardiac cells is expressed in three prominent isoforms.
53. CALM1 (Calmodulin-1) up-regulates Calcineurin (complex) by binding.
  Evidence (PMID 11796223; Homo sapiens): Calcium-bound calmodulin associates with calcineurin (cn), releasing the phosphatase from the repressive effects on an autoinhibitory domain.
54. BRAF (Serine/threonine-protein kinase B-raf) up-regulates the activity of MEK1/2 (protein family) by phosphorylation.
  Evidence (PMID 8413257; in vitro): Raf-1 phosphorylation of MEK activated it, as judged by its ability to stimulate the phosphorylation of myelin basic protein by glutathione S-transferase-ERK1.
  Evidence (PMID 21900390; Homo sapiens): BRAFV600E has been shown to initiate thyroid follicular cell transformation. The BRAFV600E mutation disrupts the hydrophobic interaction, enabling the BRAF kinase to fold into a catalytically active formation, resulting in an almost 500-fold increase in kinase activity. Mutant BRAF can dimerize and activate MEK without Ras activation.
  Evidence (PMID 8131746; Mus musculus): Activation of mek family kinases requires phosphorylation of two conserved ser/thr residueserine residues 218 and 222 of human mek1 are the primary sites for phosphorylation by c-raf.
55. BRAF up-regulates MEK1/2 (protein family) by phosphorylation.
  Evidence (PMID 8668348; Homo sapiens): We show that, consequently, b-raf interacts with mek-1 and mek-2 with a better affinity than does c-raf-1, thus strengthening the notion that b-raf is a stronger mek activator than c-raf-l.
56. PAK1 (Serine/threonine-protein kinase PAK 1) up-regulates the activity of MEK1/2 (protein family) by phosphorylation.
  Evidence (PMID 12876277; Homo sapiens): We find that adhesion to fibronectin induces pak1-dependent phosphorylation of mek1 on s298 and that this phosphorylation is necessary for efficient activation of mek1 and subsequent mapk activation.
57. PAK1 up-regulates CTTN by phosphorylation at Ser405 (KTQTPPVsPAPQPTE), Ser418 (TEERLPSsPVYEDAA).
  Evidence (PMID 20444238; Homo sapiens): Strikingly, we find that pak1 phosphorylation of cortactin on serine residues 405 and 418 increases its association with n-wasp. Thus, pak1, by controlling the interaction between cortactin and n-wasp, could regulate the polymerization of actin during clathrin-independent endocytosis.
  Evidence (PMID 21079800; Homo sapiens): Strikingly, we find that pak1 phosphorylation of cortactin on serine residues 405 and 418 increases its association with n-wasp. Thus, pak1, by controlling the interaction between cortactin and n-wasp, could regulate the polymerization of actin during clathrin-independent endocytosis.
58. AKT (protein family: AKT1, AKT2, AKT3) up-regulates IKK-complex (complex) by phosphorylation.
  Evidence (PMID 19609947; Homo sapiens, thymoma cell): Although there are likely to be multiple levels of crosstalk between the pi3k-akt and nf-kb pathways, one mechanism has been attributed to direct phosphorylation of the amino acid residue t23 on ikb kinase alfa (ikkalfa) by akt, thereby leading to activation of this kinase upstream of nf-kb akt mediates ikkalpha phosphorylation at threonine 23 akt transiently associates in vivo with ikk and induces ikk activation. Akt mediates ikkalfa phosphorylation at threonine 23.Akt phosphorylates ikkalpha on t23, and this phosphorylation event is a prerequisite for the phosphorylation of p65 at s534 by ikkalpha and beta
59. MEK1/2 (protein family: MAP2K2, MAP2K1) up-regulates ERK1/2 (protein family) by phosphorylation.
  Evidence (PMID 11971971; Homo sapiens): Mapk1 is phosphorylated by map2k1/mek1 and map2k2/mek2 on thr-185 and tyr-187 in response to external stimuli like insulin or ngf. Both phosphorylations are required for activity.
60. CTTN (Src substrate cortactin) up-regulates the activity of ARP2/3 (complex) by binding.
  Evidence (PMID 11231575; Homo sapiens): Cortactin binds directly to the Arp2/3 complex and activates it to promote nucleation of actin filaments.
61. IKK-complex (complex: IKBKB, CHUK, IKBKG) down-regulates NFKBIA by phosphorylation at Ser32 (LLDDRHDsGLDSMKD), Ser36 (RHDSGLDsMKDEEYE).
  Evidence (PMID 21232017; Homo sapiens): Tak1 become activated and then phosphorilates and activates ikk2 which in turn now phosphorylates ikba, marking it for k48-ubiquitination and proteasomal degradation
  Evidence (PMID 9346241; Homo sapiens): We described the purification of a 900 kda protein kinase complex, the ikb kinase (ikk), that phosphorylates ikbalfa and ikbbeta at the sites that mediate their ubiquitination and degradation
62. IKK-complex (complex) destabilizes NFKBIA by phosphorylation at Ser36 (RHDSGLDsMKDEEYE).
  Evidence (PMID 9346241; Homo sapiens, HeLa cell): We described the purification of a 900 kda protein kinase complex, the ikb kinase (ikk), that phosphorylates ikbalfa and ikbbeta at the sites that mediate their ubiquitination and degradation
63. IKK-complex (complex) up-regulates NfKb-p65/p50 (complex) [nuclear factor] by phosphorylation.
  Evidence (PMID 15489227; Homo sapiens): Chromatographic fractionation of cell extracts allowed the identification of two distinct enzymatic activities phosphorylating ser-536. Peak 1 represents an unknown kinase, whereas peak 2 contained ikkalpha, ikkbeta, ikkepsilon, and tbk1. collectively, our results provide evidence for at least five kinases that converge on ser-536 of p65 and a novel function for this phosphorylation site in the recruitment of components of the basal transcriptional machinery to the interleukin-8 promoter.
64. Calcineurin (complex: PPP3R1, PPP3CA) up-regulates NFATC1 [nuclear factor] by dephosphorylation.
  Evidence (PMID 21880741; Homo sapiens): Calcineurin directly dephosphorylates nfat resulting in the nuclear import of nfat.
65. ERK1/2 (protein family: MAPK3, MAPK1) down-regulates the activity of SOS1 by phosphorylation at Ser1132 (TLPHGPRsASVSSIS), Ser1197 (KAYSPRYsISDRTSI), Ser1167 (ESAPAESsPSKIMSK).
  Evidence (PMID 8816480; Chlorocebus aethiops, COS cell): In this report, we describe the identification of five map kinase sites (s-1137, s-1167, s-1178, s-1193, and s-1197) on hsos1Replacing the MAP kinase phosphorylation sites with alanine residues results in an increase in the binding affinity of Grb2 to hSos1
66. ERK1/2 (protein family) up-regulates AP1 (complex) [nuclear factor] by phosphorylation at Thr232 (GGLPEVAtPESEEAF), Ser374 (PSSDSLSsPTLLAL), Thr331 (CTPVVTCtPSCTAYT), Thr325 (TELEPLCtPVVTCTP).
  Evidence (PMID 7816602; Homo sapiens): Phosphorylation of the c-fos and c-jun hob1 motif stimulates its activation capacity here we show that the hob1-containing activation domain of c-fos is stimulated by ha-ras in vivo and phosphorylated by a map kinase family member in vitro and that mutating t232 to ala abolishes both functions.
  Evidence (PMID 12972619; Homo sapiens): In a previous study we have observed that exposure of nih 3t3 cells to pdgf or serum leads to c-fos phosphorylation by erk on specific residues, thr232, thr325, thr331, and ser374, within the cooh-terminal c-fos tad we have recently shown that erk phosphorylates multiple residues within the carboxylterminal transactivation domain (tad) of c-fos, thus resulting in its increased transcriptional activity.
67. ARP2/3 (complex: ARPC2, ARPC3, ARPC5, ARPC4, ACTR3, ACTR2, ARPC1A) up-regulates F-actin_assembly (phenotype) (indirect).
  Evidence (PMID 12479800; Homo sapiens): The Arp2/3 complex concentrates at leading edges, where it catalyzes the growth of branched actin networks that are believed to provide the protrusive force for leading edge extension.
68. AP1 (complex: FOS, JUN) [nuclear factor] up-regulates the activity of CD3 (complex) by binding.
  Evidence (PMID 16473826; Homo sapiens): When T cells encounter antigens via the T cell antigen receptor (TCR), information about the quantity and quality of antigen engagement is relayed to the intracellular signal transduction machinery. The TCR itself lacks a significant intracellular domain. Instead, it is associated with CD3 molecules that contain intracellular signaling domains that couple the TCR/CD3 complex to the downstream signaling machinery.
69. AP1 (complex) [nuclear factor] up-regulates the activity of Immune_response (phenotype) (indirect).
  Evidence (PMID 21561061; Homo sapiens): AP-1 regulates transcription of many genes involved in viralpathogenesis, including pro-inflammatory and antiviral cytokineslike IL-6,33IL-8,34RANTES,35MCP-1,19interferons,9etc., thatare characteristic of an infection. SARS pathology is the result ofan exacerbated pro-inflammatory immune response by cytokinesin the lungs of patients and in infected animal models.

Genes: ACTR2, ACTR3, AKT1, AKT2, AKT3, ARPC1A, ARPC2, ARPC3, ARPC4, ARPC5, B2M, BRAF, CALM1, CD247, CD28, CD3D, CD3E, CD3G, CD4, CD8A, CHUK, CSK, CTTN, FOS, FYN, GRB2, HLA-A, HLA-B, HLA-C, HLA-DMA, HLA-DMB, HLA-DOA, HLA-DOB, HLA-DPA1, HLA-DPB1, HLA-DQA1, HLA-DQA2, HLA-DQB1, HLA-DQB2, HLA-DRA, HLA-DRB1, HLA-DRB3, HLA-DRB4, HLA-DRB5, HLA-E, HLA-F, HLA-G, HRAS, IKBKB, IKBKG, JUN, LAT, LCK, LCP2, MAP2K1, MAP2K2, MAPK1, MAPK3, NCK1, NFATC1, NFKB1, NFKBIA, P01912, PAK1, PDPK1, PIK3CA, PIK3R1, PLCG1, PPP3CA, PPP3R1, PRKCA, PTPRC, RELA, SOS1, TRAC, TRBC1, ZAP70